# NifA regulon

Organism: Rhizobium etli CFN 42
Source: RegPrecise 3
Regulator type: Transcription factor
Regulation mode: activator
Size: 19 genes in 8 operons
Method: comparative genomics reconstruction; positions are relative to the first gene's start codon

Regulated operons:
Operon ahpC1
  Site: TGTCGGACCTCAAACT at -407 (score 3.7)
  ahpC1 (RHE_PD00217): Alkyl hydroperoxide reductase protein (EC 1.6.4.-)
Operon cpxA
  Site: TGTTAGATACGCGACA at -193 (score 4.8)
  cpxA (RHE_PD00215): Cytochrome P450 monooxygenase protein
Operon fixB-fixA-fixC-fixX
  Site: TGTCGGGAAGCTTACA at -156 (score 4.6)
  fixB (RHE_PD00224): Electron transfer flavoprotein, beta subunit
  fixA (RHE_PD00225): Electron transfer flavoprotein, alpha subunit
  fixC (RHE_PD00226): Electron-transferring-flavoprotein dehydrogenase
  fixX (RHE_PD00227): Ferredoxin-like protein, FixX
Operon nifH-nifD-nifK-nifE-nifN-nifX
  Sites: TGTCTGATCGGCGACA at -195 (score 5); TTTCTGAAACCCAACA at -138 (score 4)
  nifH (RHE_PD00202): Nitrogenase (molybdenum-iron) reductase and maturation protein NifH
  nifD (RHE_PD00201): Nitrogenase (molybdenum-iron) alpha chain (EC 1.18.6.1)
  nifK (RHE_PD00200): Nitrogenase (molybdenum-iron) beta chain (EC 1.18.6.1)
  nifE (RHE_PD00199): Nitrogenase FeMo-cofactor scaffold and assembly protein NifE
  nifN (RHE_PD00198): Nitrogenase FeMo-cofactor scaffold and assembly protein NifN
  nifX (RHE_PD00197): Nitrogenase FeMo-cofactor carrier protein NifX
Operon nifH-nifD-nifK
  Sites: TGTCTGATCGGCGACA at -195 (score 5); TTTCTGAAACCCAACA at -138 (score 4)
  nifH (RHE_PD00308): Nitrogenase (molybdenum-iron) reductase and maturation protein NifH
  nifD (RHE_PD00307): Nitrogenase (molybdenum-iron) alpha chain (EC 1.18.6.1)
  nifK (RHE_PD00306): Nitrogenase (molybdenum-iron) beta chain (EC 1.18.6.1)
Operon nifH
  Site: TGGCGGTTTCGAGACA at -190 (score 3.9)
  nifH (RHE_PD00260): Nitrogenase (molybdenum-iron) reductase and maturation protein NifH
Operon nifQ
  Site: TGTCCGTTTGGCGATA at -176 (score 3.7)
  nifQ (RHE_PD00259): Nitrogenase FeMo-cofactor synthesis molybdenum delivery protein NifQ
Operon nifB-fdxN
  Site: TGTCGGAAGCTTGACA at -139 (score 4.8)
  nifB (RHE_PD00229): Nitrogenase FeMo-cofactor synthesis FeS core scaffold and assembly protein NifB
  fdxN (RHE_PD00230): 4Fe-4S ferredoxin, nitrogenase-associated

Biological process: Nitrogen fixation
Regulator family: Fis
Regulator locus tag: RHE_PD00228
Regulog: NifA - Rhizobiales
